Tumor-derived extracellular vesicles modulate innate immune responses to affect tumor progression
Tumor-derived extracellular vesicles modulate innate immune responses to affect tumor progression. Siqi Wang, et al. Front Immunol. 2022;13:1045624. PMC9667034, F1

Schematic model of TDEVs in regulating the functions of macrophage. TDEVs can modulate the cytokine secretion, phagocytosis, and migration of macrophages via various signaling pathways. For cytokine secretion (Blue): Palmitoylated proteins carried by gastric cancer-derived EVs bind with TLR2 on the surface of macrophages to further activate NF-κB signaling, leading to an elevated level of pro-inflammatory cytokines including IL-6, IL-1β, TNF-α and so on. Similarly, miRNAs in EVs secreted by lung cancer and breast cancer bind with TLR7/8 to induce pro-inflammatory cytokines secretion via the NF-κB pathway. However, HNSCC-derived EVs cargo TGF-β isoform inhibits NF-κB signaling to down-regulate the expression of pro-inflammatory cytokines. For phagocytosis (Green): PtdSer in apoptotic tumor-derived EVs binds with receptors such as TIM-4 to promote the phagocytosis of apoptotic cells by macrophages. However, lncRNA TUC399 contained in HCC-derived EVs down-regulates the FcγR-mediated phagocytosis. For migration (Red): TDEVs from myeloma containing serglycin can augment macrophage migration, and SIPA1 in breast cancer-derived EVs induces elevated expression of myosin-9 in macrophages, which contributes to migration.

Possible Homo sapiens genes, matched automatically to the figure's text: TNF, IL6, IL1B, NFKB1, TLR1, TLR2, TLR3, TLR4, TLR5, TLR6, TLR7, TLR8, TLR9, TLR10, TGFB1, TGFB2, TGFB3, TIMD4, SIPA1
